A drug group

[Class]
Analgesic
DG01518  5-HT1B/1D-receptor agonist

This drug group is Elzasonan.
KEGG drug group DG01314

[Members]
D03982  Elzasonan citrate (USAN)
D03983  Elzasonan hydrochloride (USAN)
